ACTB (actin, beta)
Signalling relations curated in SPIKE. Organism: Homo sapiens.

- Member of: INO80 (complex)
- Upstream: KDM1A inhibits (-) ACTB [Shi 2005, PMID 16140033]
- Upstream: NF-Y activates (+) ACTB by transcription regulation [Danilition 1991, PMID 1762920]
- Upstream: NFIC regulates (effect not stated) ACTB by transcription regulation [Wasserman 1998, PMID 9571041]
- Interacts with: H2BC5 (Y2H) [PMID 17145710]; RACK1 (Y2H) [PMID 17145710]; NDRG1 (Y2H) [PMID 17145710]; GRB2 (Y2H) [PMID 17145710]; GNAI2 (Y2H) [PMID 17145710]; CD4 (Y2H) [PMID 17145710]; ITGB3BP (Y2H) [PMID 17145710]; ATF7IP (Y2H) [PMID 15231748]; TAB2 (Y2H) [PMID 17145710]; APP (Y2H) [PMID 17145710]; SSH1 [PMID 16513117]; ATP5F1A (Y2H) [PMID 17145710]; ADRM1 (IP) [PMID 16713569]; YWHAZ [PMID 15161933]; DSTN (IP) [PMID 16189514]; RIPK3 (Y2H) [PMID 17145710]; RAB35 [PMID 19289122]; ALK (Y2H) [PMID 17145710]; VSNL1 (IP) [PMID 16713569]; VDAC2 (Y2H) [PMID 17145710]; VDAC1 (Y2H) [PMID 17145710]; VDAC3 (Y2H) [PMID 17145710]; VIM (Y2H) [PMID 17145710]; EZR (IP) [PMID 16189514]; ANXA2 (Y2H) [PMID 17145710]
- Interacts with: ANXA1 (Y2H) [PMID 17145710]; ANXA6 (Y2H) [PMID 17145710]; CPNE4 (IP) [PMID 16189514]; KAT5 (Y2H) [PMID 17145710]; ACTB (Y2H) [PMID 16189514]; ACTB (Y2H) [PMID 16189514]; ACTG1 (IP) [PMID 16189514]; ACTC1 (IP) [PMID 16189514]; CHUK (Y2H) [PMID 17145710]; PTPRO (Y2H) [PMID 17145710]; CFL2 (IP) [PMID 16189514]; CFL1 (IP) [PMID 16189514, 16713569]; PTN (IP) [PMID 16713569]; RIPK1 (Y2H) [PMID 17145710]; TRADD (Y2H) [PMID 17145710]; IKBKG (Y2H) [PMID 17145710]; NCALD (IP) [PMID 16189514]; NSMAF (IP) [PMID 17599063]; EIF3D (Y2H) [PMID 17145710]; EIF3I (Y2H) [PMID 17145710]; EIF3B (Y2H) [PMID 17145710]; EIF3C (Y2H) [PMID 17145710]; HSPA8 (Y2H) [PMID 17145710]; HSP90AA1 (Y2H) [PMID 17145710]; HSPD1 (Y2H) [PMID 17145710]
- Interacts with: HSP90AB1 (Y2H) [PMID 17145710]; HNRNPH1 (Y2H) [PMID 17145710]; HNRNPD (Y2H) [PMID 17145710]; HNRNPA2B1 (Y2H) [PMID 17145710]; HNRNPA1 (Y2H) [PMID 17145710]; TNPO1 (Y2H) [PMID 17145710]; KPNB1 (Y2H) [PMID 17145710]; RPL18 (Y2H) [PMID 17145710]; RPL22 (Y2H) [PMID 17145710]; RPL7A (Y2H) [PMID 17145710]; RPL7 (Y2H) [PMID 17145710]; RPLP0 (Y2H) [PMID 17145710]; RPLP1 (Y2H) [PMID 17145710]; RPSA (Y2H) [PMID 17145710]; LCK (Y2H) [PMID 17145710]; RPS19 (Y2H) [PMID 17145710]; RPS18 (Y2H) [PMID 17145710]; RPS12 (Y2H) [PMID 17145710]; RPS9 (Y2H) [PMID 17145710]; RPS10 (Y2H) [PMID 17145710]; RPS7 (Y2H) [PMID 17145710]; RPS8 (Y2H) [PMID 17145710]; RPS13 (Y2H) [PMID 17145710]; RPS3A (Y2H) [PMID 17145710]; RPS4X (Y2H) [PMID 17145710]
- Interacts with: RPS24 (Y2H) [PMID 17145710]; EIF3E (Y2H) [PMID 17145710]; IKBKE (Y2H) [PMID 17145710]; RAN (Y2H) [PMID 17145710]; IKBKB (Y2H) [PMID 17145710]; RAC1 (IP) [PMID 16189514]; RAC2 (IP) [PMID 16189514]; RELA (Y2H) [PMID 17145710]; RELB (Y2H) [PMID 17145710]; REL (Y2H) [PMID 17145710]; CLIC4 (IP) [PMID 16189514]; DDX3X (Y2H) [PMID 17145710]; DDX5 (Y2H) [PMID 17145710]; MCL1 (IP) [PMID 19683529]; EIF3M (Y2H) [PMID 17145710]; SMAD9 (IP) [PMID 15231748, 16189514]; SMAD3 (Y2H) [PMID 15527767, 17145710]; PRSS23 (Y2H) [PMID 17145710]; FBL [PMID 16514417]; EIF4A2 (Y2H) [PMID 17145710]; EEF1B2 (Y2H) [PMID 17145710]; DISC1 (Y2H) [PMID 17145710]; ENO1 (Y2H) [PMID 17145710]; EMD (IP) [PMID 16189514]; EIF3K (Y2H) [PMID 17145710]
- Interacts with: TUBB (Y2H) [PMID 17145710]; NCF1 [PMID 16375898]; FARSB (Y2H) [PMID 17145710]; BCAR1 [PMID 18164686]; NCF1C (IP) [PMID 16189514]; XPO6 (IP) [PMID 16189514]; MAP3K14 (Y2H) [PMID 17145710]; CPNE1 (IP) [PMID 16189514]; IQGAP1 [PMID 9368021]; RIPK2 (Y2H) [PMID 17145710]; SH3GL2 (Y2H) [PMID 17145710]; ST3GAL3 (Y2H) [PMID 17145710]; MYO1G [PMID 19968988]; MAP3K1 (Y2H) [PMID 17145710]; MAP3K3 (Y2H) [PMID 17145710]; MME (Y2H) [PMID 17145710]; MMP14 [PMID 18164686]; SMARCA4 (Y2H) [PMID 17145710]; SSRP1 (Y2H) [PMID 17145710]; SRC [PMID 19903481]; MAP3K7 (Y2H) [PMID 17145710]; LRPPRC (Y2H) [PMID 17145710]; DHRS2 (Y2H) [PMID 17145710]; TNFRSF1B (Y2H) [PMID 17145710]; TNFRSF1A (Y2H) [PMID 17145710]
- Interacts with: TPM1 (IP) [PMID 16189514]; TRAF1 (Y2H) [PMID 17145710]; TRAF2 (Y2H) [PMID 17145710]; TRAF6 (Y2H) [PMID 17145710]; TPM3 (IP) [PMID 16189514]; TJP1 (Y2H) [PMID 16944923, 17145710]; P2RX7 (IP) [PMID 16189514]; PFDN1 (IP) [PMID 16189514]; PFN2 (IP) [PMID 16189514]; PFN1 (IP) [PMID 8413665, 10411937, 16189514]; PHB1 (Y2H) [PMID 17145710]; MYL6 (Y2H) [PMID 17145710]; NUCLEOLIN (Y2H) [PMID 17145710]; NFKBIA (Y2H) [PMID 17145710]; NFKB2 (Y2H) [PMID 17145710]; NFKBIB (Y2H) [PMID 17145710]; GAPDH (Y2H) [PMID 17145710]; YBX1 (Y2H) [PMID 17145710]